Effects of natural products targeting Nrf2-related signaling pathway on myocardial ischemia
Potential Targets of Natural Products for Improving Cardiac Ischemic Injury: The Role of Nrf2 Signaling Transduction. Haixia Wang, et al. Molecules. 2024 May;29(9). PMC11085255, F3

The effects of natural products targeting Nrf2-related signaling pathway on myocardial ischemia. The natural product inhibits pathological mechanisms such as inflammatory response, ferroptosis, oxidative stress, apoptosis and fibrosis in cardiomyocytes through the Nrf2/HO-1-related signaling pathway, thereby alleviating myocardial ischemic injury. (Created with BioRender.com, accessed on 10 March 2024)

Text mining of the figure suggests these Homo sapiens genes: NLRP3, SIRT1, SIRT2
